Repurposing Vitamin C for Cancer Treatment: Focus on Targeting the Tumor Microenvironment
Repurposing Vitamin C for Cancer Treatment: Focus on Targeting the Tumor Microenvironment. Wen-Ning Li, et al. Cancers (Basel). 2022 Jun;14(11):2608. PMC9179307, F2

Vitamin C is a multifunctional natural nutrient that exhibits dose-dependent effects. Vitamin C (VitC) at the physiological dose (μM) is known to exhibit antioxidant properties. However, it functions as a prooxidant at the pharmacological dose (mM) achieved by intravenous administration. VitC also enhances a range of intracellular enzymatic reactions by serving as a cofactor of monooxygenases (e.g., dopamine β hydroxylase) and Fe (II)- and 2-oxoglutarate (2-OG)-dependent dioxygenases (e.g., HIF, TET, JHDMs, P-3-H, and P-4-H). Possible anticancer mechanisms include triggering oxidative damage, regulating epigenetics, blunting adaptive responses to hypoxia, and synthesizing collagen and neurotransmitters. AFR, ascorbate free radical; DHA, dehydroascorbic acid; MMPs, matrix metalloproteinases; GSH, glutathione; GSSG, glutathione disulfide; P-3-H, prolyl-4-hydroxylases; P-4-H, prolyl-4-hydroxylases; JHDMs, Jumonji-C domain-containing histone demethylases; TET, ten-eleven translocation; Kme3, trimethyl lysine; Kme2, dimethyl lysine; 5mc, 5-methylcytosine; 5hmc, 5-hydroxymethylcytosine; FIH, factor inhibiting HIF; HIF-PHD, HIF-prolyl hydroxylase; pVHL, VHL tumor suppressor protein; UPP, ubiquitin–proteasome pathway.

Automatic matches of the figure's words to Mus musculus gene names (unchecked): Vit, vc, Hif1a
